neural tube development enabled by pcgf1 Drer
GO-CAM causal activity model. Organism: Danio rerio.
Gene products: pcgf1

Activities:
1. activity of pcgf1 [PMID 33575252]
   is causally upstream of or within neural tube development [PMID 33575252]